Cerebellar hypoplasia
Key event 2230, AOP-Wiki

Level of organisation: Tissue

Part of:
- Retinoic acid receptor agonism during cerebellar development leading to impaired locomotor function (AOP 532, as key event)